Relations of Homo sapiens NME1 in Recon X, through Pathway Commons
The pairs below are inferred automatically from reactions and complexes. Any citations are for those, not for the pair itself.

NME1 catalyses a step that follows the step catalysed by A4GALT [PMID 9924799, 10747952, 10748143, 11896312]; AACS [PMID 7061426, 7150652, 8717435, 16906315]; ACAD8 [PMID 11768308]; ACAD9 [PMID 11768308]; ACADL [PMID 11768308]; ACADM [PMID 11768308]; ACADVL [PMID 11768308]; ACO1 [PMID 7061426, 7150652, 8717435, 16906315]; ACO2 [PMID 7061426, 7150652, 8717435, 16906315]; ACOT8 [PMID 179827, 9305892]; ACOX1 [PMID 11768308]; ACOX3 [PMID 11768308]; ACSL1 [PMID 1735445, 1988962, 2355017, 6361812, 7061426, 7150652 and 5 more]; ACSL3 [PMID 1735445, 1988962, 2355017, 6361812, 7061426, 7150652 and 5 more]; ACSL4 [PMID 1735445, 1988962, 2355017, 6361812, 7061426, 7150652 and 5 more]; ACSL5 [PMID 1735445, 1988962, 2355017, 6361812, 7061426, 7150652 and 5 more]; ACSS1 [PMID 7061426, 7150652, 8717435, 16906315]; ACSS2 [PMID 7061426, 7150652, 8717435, 16906315]; ACSS3 [PMID 7061426, 7150652, 8717435, 16906315]; ADH1A [PMID 1968061, 3511062, 4436331, 8460164]; ADH1B [PMID 1968061, 3511062, 4436331, 8460164]; ADH1C [PMID 1968061, 3511062, 4436331, 8460164]; ADH4 [PMID 1968061, 3511062, 4436331, 8460164]; ADH5 [PMID 1968061, 3511062, 4436331, 8460164]; ADH6 [PMID 1968061, 3511062, 4436331, 8460164].
NME1 catalyses a step that follows the step catalysed by ADH7 [PMID 1968061, 3511062, 4436331, 8460164]; AK1; AK5 [PMID 9434148, 9924799, 10215863]; AK7; ALDH1A3 [PMID 11078702]; ALDH3A1 [PMID 11078702]; ALDH3B1 [PMID 11078702]; ALDH3B2 [PMID 11078702]; ALDH5A1 [PMID 4276999, 11945275]; ALG5 [PMID 8280060, 9924799, 10359825]; AOX1 [PMID 131802, 1810251]; APRT [PMID 6014, 20958, 1296212, 3003500, 4383524, 4391087 and 12 more]; ASNS [PMID 1968061, 2564390, 2886907, 3511062]; ATP6V0A1 [PMID 9572882, 9916796, 9924799, 10224039, 10888887, 12628346 and 3 more]; ATP6V0A2 [PMID 10224039, 12628346]; ATP6V0A4 [PMID 10224039, 12628346]; ATP6V0B [PMID 9572882, 9916796, 9924799, 10224039, 10888887, 12628346 and 3 more]; ATP6V0C [PMID 9572882, 9916796, 9924799, 10224039, 10888887, 12628346 and 3 more]; ATP6V0D1 [PMID 9572882, 9916796, 9924799, 10224039, 10888887, 12628346 and 3 more]; ATP6V0D2 [PMID 10224039, 12628346]; ATP6V0E1 [PMID 9572882, 9916796, 9924799, 10224039, 10888887, 12628346 and 3 more]; ATP6V1A [PMID 9572882, 9916796, 9924799, 10224039, 10888887, 12628346 and 3 more]; ATP6V1B1 [PMID 10224039, 12628346]; ATP6V1B2 [PMID 9572882, 9916796, 9924799, 10224039, 10888887, 12628346 and 3 more]; ATP6V1C1 [PMID 9572882, 9916796, 9924799, 10224039, 10888887, 12628346 and 3 more].
NME1 catalyses a step that follows the step catalysed by ATP6V1C2 [PMID 10224039, 12628346]; ATP6V1D [PMID 9572882, 9916796, 9924799, 10224039, 10888887, 12628346 and 3 more]; ATP6V1E1 [PMID 9572882, 9916796, 9924799, 10224039, 10888887, 12628346 and 3 more]; ATP6V1E2 [PMID 10224039, 12628346]; ATP6V1F [PMID 9572882, 9916796, 9924799, 10224039, 10888887, 12628346 and 3 more]; ATP6V1G1 [PMID 9572882, 9916796, 9924799, 10224039, 10888887, 12628346 and 3 more]; ATP6V1G2 [PMID 10224039, 12628346]; ATP6V1G3 [PMID 10224039, 12628346]; ATP6V1H [PMID 9572882, 9916796, 9924799, 10224039, 10888887, 12628346 and 3 more]; BCAT1 [PMID 1968061, 3511062, 6933702, 9165094]; CAD [PMID 1968061, 3511062]; CFAP410 [PMID 1735445, 1988962, 2355017, 6361812, 7892212]; CMPK1 [PMID 3026468, 7050910, 9924799, 10462544, 11912132]; CRAT [PMID 1735445, 1988962, 2355017, 3759988, 6361812, 7892212 and 1 more]; CTPS1; CTPS2 [PMID 1968061, 3511062]; CYB5D1 [PMID 1296212, 3003500, 4762917, 4797019, 4822504, 5059882 and 4 more]; DCK [PMID 1406603, 9342341, 9924799, 10387103, 12535661]; DPM2 [PMID 7680492, 8193350, 8407896, 8806613, 9325057, 9463366 and 5 more]; DTYMK [PMID 8024690, 8967971, 9924799, 10585400]; ELOVL1 [PMID 1735445, 1988962, 2355017, 6361812, 7892212, 10970790]; ENO2 [PMID 5939, 6626557, 8967971, 10585400]; ENO3 [PMID 5939, 6626557, 8967971, 10585400]; ENTPD1 [PMID 31912, 237878, 1968061, 3511062, 4380255, 8981046 and 3 more]; ENTPD2 [PMID 31912, 237878, 1968061, 3511062, 4380255, 8981046 and 3 more].
NME1 catalyses a step that follows the step catalysed by ENTPD3 [PMID 31912, 237878, 1968061, 3511062, 4380255, 8981046 and 3 more]; ENTPD8 [PMID 31912, 237878, 1968061, 3511062, 4380255, 8981046 and 3 more]; ESD [PMID 1968061, 3511062, 4436331, 8460164]; FTCD [PMID 1968061, 3511062, 12815595]; GFPT1 [PMID 1460020, 1968061, 3511062, 10198162, 11842094]; GFPT2 [PMID 1460020, 1968061, 3511062, 10198162, 11842094]; GLUL [PMID 1296212, 3003500, 4762917, 4797019, 4822504, 5059882 and 1 more]; GMPS [PMID 1968061, 3511062]; GNE [PMID 9924799, 10330343, 10431835]; GOT1 [PMID 1968061, 2225456, 3346220, 3511062, 6930651, 7113743 and 2 more]; GPT [PMID 1296212, 1968061, 3003500, 3511062, 4762917, 4797019 and 6 more]; GPT2 [PMID 1296212, 1968061, 3003500, 3511062, 4762917, 4797019 and 6 more]; GPX2 [PMID 1968061, 3511062, 15802613, 17015272, 17015273]; GPX4 [PMID 1968061, 3511062, 15802613, 17015272, 17015273]; GSR [PMID 1968061, 3511062, 10708558]; GSS [PMID 1968061, 3511062]; GUK1 [PMID 197968, 211390, 8663313, 9924799, 17277075, 20216118]; GYG1 [PMID 8602861, 9857012, 15238248]; GYG2 [PMID 8602861, 9857012, 15238248]; GYS1 [PMID 8602861, 9857012, 15238248]; GYS2 [PMID 8602861, 9857012, 15238248]; HACD1 [PMID 1296212, 1968061, 3003500, 3511062, 4762917, 4797019 and 8 more]; HACD2 [PMID 1296212, 1968061, 3003500, 3511062, 4762917, 4797019 and 8 more]; HAGH [PMID 1968061, 3511062, 8550579, 15117945]; HAS2 [PMID 8651928, 8798477, 8798544, 9083017, 9924799, 12512858].
NME1 catalyses a step that follows the step catalysed by HAS3 [PMID 8651928, 8798477, 8798544, 9083017, 9924799, 12512858]; HIBCH [PMID 1968061, 3511062]; HMGCR [PMID 1735445, 1988962, 2355017, 2991281, 6361812, 7892212 and 2 more]; HPRT1 [PMID 6014, 20958, 1296212, 3003500, 4383524, 4391087 and 12 more]; IDH1 [PMID 1735445, 1988962, 2355017, 6361812, 7892212]; IDH2 [PMID 1735445, 1988962, 2355017, 6361812, 7892212]; ITPA [PMID 10727395]; KIAA0319 [PMID 4276999, 11945275]; KYAT1 [PMID 1968061, 3511062, 8908429, 10559215, 10756023, 13357462 and 1 more]; LDHA [PMID 1296212, 2440048, 3003500, 4762917, 4797019, 4822504 and 6 more]; LDHAL6A [PMID 1296212, 2440048, 3003500, 4762917, 4797019, 4822504 and 6 more]; LDHAL6B [PMID 1296212, 2440048, 3003500, 4762917, 4797019, 4822504 and 6 more]; LDHB [PMID 1296212, 2440048, 3003500, 4762917, 4797019, 4822504 and 6 more]; LDHD [PMID 1296212, 3003500, 4762917, 4797019, 4822504, 5059882 and 5 more]; LGSN [PMID 1296212, 3003500, 4762917, 4797019, 4822504, 5059882 and 1 more]; MARK1 [PMID 1735445, 1988962, 2355017, 6361812, 7892212]; ME1 [PMID 1296212, 1993674, 3003500, 4762917, 4797019, 4822504 and 4 more]; MECR [PMID 1968061, 3511062, 9639574, 15845418, 16600197]; MPST [PMID 1296212, 3003500, 4762917, 4797019, 4822504, 4828222 and 4 more]; NADK; NADSYN1 [PMID 1968061, 3511062]; NME1-NME2 [PMID 8967971, 10585400]; NME2 [PMID 3026468, 7050910, 8967971, 10585400]; NME3 [PMID 8967971, 10585400]; NME4 [PMID 8967971, 10585400].
NME1 catalyses a step that follows the step catalysed by NME5 [PMID 8967971, 10585400]; NME6 [PMID 8967971, 10585400]; NME7 [PMID 8967971, 10585400]; NUDT2 [PMID 7767787, 9479504]; OPLAH [PMID 1968061, 3511062, 9751079]; OTC [PMID 7061426, 7150652, 8717435, 16906315]; PCK1 [PMID 8325643, 8967971, 10585400, 17211624, 17888579, 17888580]; PECR [PMID 1968061, 3511062, 9639574, 15845418, 16600197]; PFKL [PMID 1735445, 1988962, 2355017, 6361812, 7892212]; PFKM [PMID 1735445, 1988962, 2355017, 6361812, 7892212]; PFKP [PMID 1735445, 1988962, 2355017, 6361812, 7892212]; PIGA [PMID 7680492, 8193350, 8407896, 8806613, 9325057, 9463366 and 6 more]; PIGC [PMID 7680492, 8193350, 8407896, 8806613, 9325057, 9463366 and 6 more]; PIGH [PMID 7680492, 8193350, 8407896, 8806613, 9325057, 9463366 and 6 more]; PIGP [PMID 7680492, 8193350, 8407896, 8806613, 9325057, 9463366 and 6 more]; PIGQ [PMID 7680492, 8193350, 8407896, 8806613, 9325057, 9463366 and 6 more]; PKLR [PMID 3126495, 8967971, 9924799, 10585400]; PKM [PMID 1854723, 8967971, 9924799, 10585400]; PPAT [PMID 1968061, 3511062, 8106516, 8380692, 9108165]; PPCDC [PMID 438652, 1735445, 1988962, 2355017, 6173037, 6361812 and 4 more]; QPRT [PMID 422125, 1577759, 4288894, 4803836, 9689047]; RRM1 [PMID 9924799, 14729598, 16376858]; RRM2 [PMID 9924799, 14729598, 16376858]; RRM2B [PMID 6997299, 7050910, 8483833, 9924799]; SGPL1 [PMID 1459, 8132483, 14598172, 18406340].
NME1 catalyses a step that follows the step catalysed by SI [PMID 11945275]; SLC15A2 [PMID 1968061, 3511062, 12905028]; SLC16A3 [PMID 1296212, 3003500, 4762917, 4797019, 4822504, 5059882 and 13 more]; SLC16A7 [PMID 1296212, 3003500, 4762917, 4797019, 4822504, 5059882 and 14 more]; SLC1A1 [PMID 1968061, 3511062, 14530974]; SLC1A2 [PMID 1968061, 3511062, 14530974]; SLC1A4 [PMID 1968061, 3511062, 11824937, 14502423]; SLC1A5 [PMID 1296212, 3003500, 4762917, 4797019, 4822504, 5059882 and 2 more]; SLC1A6 [PMID 1968061, 3511062, 14530974]; SLC1A7 [PMID 1968061, 3511062, 14530974]; SLC25A12 [PMID 1968061, 3511062, 14598172]; SLC25A13 [PMID 1968061, 3511062, 14598172]; SLC25A18 [PMID 1968061, 3511062, 14598172]; SLC25A19 [PMID 1296212, 3003500, 4762917, 4797019, 4822504, 5059882 and 9 more]; SLC25A20 [PMID 1968061, 3511062, 10823827]; SLC25A22 [PMID 1968061, 3511062, 14598172]; SLC25A4 [PMID 14598172]; SLC27A2 [PMID 1735445, 1988962, 2355017, 6361812, 7061426, 7150652 and 5 more]; SLC27A5 [PMID 1735445, 1988962, 2355017, 6361812, 6639941, 7892212]; SLC38A1 [PMID 1296212, 3003500, 4762917, 4797019, 4822504, 5059882 and 7 more]; SLC38A2 [PMID 1296212, 3003500, 4762917, 4797019, 4822504, 5059882 and 7 more]; SLC38A3 [PMID 1296212, 3003500, 4762917, 4797019, 4822504, 5059882 and 3 more]; SLC38A4 [PMID 1296212, 3003500, 4762917, 4797019, 4822504, 5059882 and 7 more]; SLC38A5 [PMID 1296212, 3003500, 4762917, 4797019, 4822504, 5059882 and 3 more]; SLC3A2 [PMID 1296212, 3003500, 4762917, 4797019, 4822504, 5059882 and 6 more].
NME1 catalyses a step that follows the step catalysed by SLC6A14 [PMID 1296212, 3003500, 4762917, 4797019, 4822504, 5059882 and 8 more]; SLC7A10 [PMID 1296212, 3003500, 4762917, 4797019, 4822504, 5059882 and 4 more]; SLC7A5 [PMID 1296212, 3003500, 4762917, 4797019, 4822504, 5059882 and 3 more]; SLC7A6 [PMID 1296212, 3003500, 4762917, 4797019, 4822504, 5059882 and 8 more]; SLC7A7 [PMID 1296212, 3003500, 4762917, 4797019, 4822504, 5059882 and 3 more]; SLC7A9 [PMID 1296212, 1968061, 3003500, 3511062, 4762917, 4797019 and 9 more]; SOAT1 [PMID 1735445, 1988962, 2355017, 6361812, 7892212, 8407899 and 1 more]; TCIRG1 [PMID 10224039, 12628346]; TMEM54 [PMID 1296212, 3003500, 4762917, 4797019, 4822504, 5059882 and 3 more]; UCK1 [PMID 1527001, 7864626, 8509416, 10449533, 11108725, 17180682]; UCK2 [PMID 1527001, 7864626, 8509416, 10449533, 11108725, 17180682]; UEVLD [PMID 1296212, 2440048, 3003500, 4762917, 4797019, 4822504 and 6 more]; UGP2 [PMID 9119383]; UGT1A1 [PMID 1339448, 2229315, 2627761, 3090812, 3988241, 7263841 and 11 more].
NME1 catalyses a step that precedes the step catalysed by AACS [PMID 7061426, 7150652, 8717435, 16906315]; ACAA1 [PMID 1735445, 1988962, 2355017, 6361812, 7892212, 8584017]; ACAA2 [PMID 1735445, 1988962, 2355017, 6361812, 7892212, 8584017]; ACAD8 [PMID 11768308]; ACAD9 [PMID 11768308]; ACADL [PMID 11768308]; ACADM [PMID 11768308]; ACADVL [PMID 11768308]; ACAT1 [PMID 1735445, 1988962, 2355017, 6361812, 7892212, 8584017]; ACAT2 [PMID 1735445, 1988962, 2355017, 6361812, 7892212, 8584017]; ACO1 [PMID 7061426, 7150652, 8717435, 16906315]; ACO2 [PMID 7061426, 7150652, 8717435, 16906315]; ACOT8 [PMID 179827, 9305892]; ACOX1 [PMID 11768308]; ACOX3 [PMID 11768308]; ACSL1 [PMID 1735445, 1988962, 2355017, 6361812, 7061426, 7150652 and 5 more]; ACSL3 [PMID 1735445, 1988962, 2355017, 6361812, 7061426, 7150652 and 5 more]; ACSL4 [PMID 1735445, 1988962, 2355017, 6361812, 7061426, 7150652 and 5 more]; ACSL5 [PMID 1735445, 1988962, 2355017, 6361812, 7061426, 7150652 and 6 more]; ACSS1 [PMID 7061426, 7150652, 8717435, 16906315]; ACSS2 [PMID 7061426, 7150652, 8717435, 16906315]; ACSS3 [PMID 7061426, 7150652, 8717435, 16906315]; ADCY1 [PMID 1427768, 7860067, 7959689, 8076676, 10481931, 11299302 and 7 more]; ADCY10 [PMID 1427768, 7860067, 7959689, 8076676, 10481931, 11299302 and 7 more]; ADCY3 [PMID 1427768, 7860067, 7959689, 8076676, 10481931, 11299302 and 7 more].
NME1 catalyses a step that precedes the step catalysed by ADCY4 [PMID 1427768, 7860067, 7959689, 8076676, 10481931, 11299302 and 7 more]; ADCY5 [PMID 1427768, 7860067, 7959689, 8076676, 10481931, 11299302 and 7 more]; ADCY6 [PMID 1427768, 7860067, 7959689, 8076676, 10481931, 11299302 and 7 more]; ADCY7 [PMID 1427768, 7860067, 7959689, 8076676, 10481931, 11299302 and 7 more]; ADCY9 [PMID 1427768, 7860067, 7959689, 8076676, 10481931, 11299302 and 7 more]; ADH1A [PMID 1968061, 3511062, 4436331, 8460164]; ADH1B [PMID 1968061, 3511062, 4436331, 8460164]; ADH1C [PMID 1968061, 3511062, 4436331, 8460164]; ADH4 [PMID 1968061, 3511062, 4436331, 8460164]; ADH5 [PMID 1968061, 3511062, 4436331, 8460164]; ADH6 [PMID 1968061, 3511062, 4436331, 8460164]; ADH7 [PMID 1968061, 3511062, 4436331, 8460164]; AK1; AK5 [PMID 9434148, 10215863]; AK7; ALDH1A3 [PMID 11078702]; ALDH3A1 [PMID 11078702]; ALDH3B1 [PMID 11078702]; ALDH3B2 [PMID 11078702]; ALDH5A1 [PMID 4276999, 11945275]; ANPEP [PMID 1968061, 3511062, 12675513]; AOX1 [PMID 131802, 1810251]; APRT [PMID 6014, 20958, 4383524, 4391087, 7107625, 7107626 and 5 more]; ATP6V0A1 [PMID 9572882, 9916796, 9924799, 10224039, 10888887, 12628346 and 3 more]; ATP6V0A2 [PMID 10224039, 12628346].
NME1 catalyses a step that precedes the step catalysed by ATP6V0A4 [PMID 10224039, 12628346]; ATP6V0B [PMID 9572882, 9916796, 9924799, 10224039, 10888887, 12628346 and 3 more]; ATP6V0C [PMID 9572882, 9916796, 9924799, 10224039, 10888887, 12628346 and 3 more]; ATP6V0D1 [PMID 9572882, 9916796, 9924799, 10224039, 10888887, 12628346 and 3 more]; ATP6V0D2 [PMID 10224039, 12628346]; ATP6V0E1 [PMID 9572882, 9916796, 9924799, 10224039, 10888887, 12628346 and 3 more]; ATP6V1A [PMID 9572882, 9916796, 9924799, 10224039, 10888887, 12628346 and 3 more]; ATP6V1B1 [PMID 10224039, 12628346]; ATP6V1B2 [PMID 9572882, 9916796, 9924799, 10224039, 10888887, 12628346 and 3 more]; ATP6V1C1 [PMID 9572882, 9916796, 9924799, 10224039, 10888887, 12628346 and 3 more]; ATP6V1C2 [PMID 10224039, 12628346]; ATP6V1D [PMID 9572882, 9916796, 9924799, 10224039, 10888887, 12628346 and 3 more]; ATP6V1E1 [PMID 9572882, 9916796, 9924799, 10224039, 10888887, 12628346 and 3 more]; ATP6V1E2 [PMID 10224039, 12628346]; ATP6V1F [PMID 9572882, 9916796, 9924799, 10224039, 10888887, 12628346 and 3 more]; ATP6V1G1 [PMID 9572882, 9916796, 9924799, 10224039, 10888887, 12628346 and 3 more]; ATP6V1G2 [PMID 10224039, 12628346]; ATP6V1G3 [PMID 10224039, 12628346]; ATP6V1H [PMID 9572882, 9916796, 9924799, 10224039, 10888887, 12628346 and 3 more]; BCAT1 [PMID 1968061, 3511062, 6933702, 9165094]; CAD [PMID 6469715, 8967971, 10347152, 10585400]; CDS1 [PMID 9115637, 9924799]; CFAP410 [PMID 1735445, 1988962, 2355017, 6361812, 7892212]; CMAS [PMID 7050910, 9689047, 9924799]; CMPK1 [PMID 3026468, 7050910, 10462544, 11912132].
NME1 catalyses a step that precedes the step catalysed by CNDP1 [PMID 1296212, 3003500, 4762917, 4797019, 4822504, 4919261 and 5 more]; CNDP2 [PMID 1296212, 3003500, 4762917, 4797019, 4822504, 4919261 and 5 more]; CRAT [PMID 1735445, 1988962, 2355017, 3759988, 6361812, 7892212 and 1 more]; CTPS1 [PMID 9924799, 16179339]; CTPS2 [PMID 9924799, 10899599, 16179339]; DCK [PMID 1406603, 9342341, 9924799, 10387103, 12535661]; DTYMK [PMID 8967971, 10585400]; DUT [PMID 7050910, 8631816, 9070952, 9924799, 12799180]; ELOVL1 [PMID 1735445, 1988962, 2355017, 6361812, 7892212, 10970790]; ENO2 [PMID 5939, 6626557, 8967971, 10585400]; ENO3 [PMID 5939, 6626557, 8967971, 10585400]; ENTPD1 [PMID 31912, 237878, 1968061, 3511062, 4380255, 8529670 and 6 more]; ENTPD2 [PMID 31912, 237878, 1968061, 3511062, 4380255, 8981046 and 5 more]; ENTPD3 [PMID 31912, 237878, 1968061, 3511062, 4380255, 8981046 and 4 more]; ENTPD8 [PMID 31912, 237878, 1968061, 3511062, 4380255, 8981046 and 4 more]; ESD [PMID 1968061, 3511062, 4436331, 8460164]; FDFT1 [PMID 1318747, 1527001, 7864626, 8509416, 11108725, 17180682]; FPGS [PMID 1968061, 3511062, 10777604]; GAD1 [PMID 1924293, 1968061, 3511062, 8088791]; GAD2 [PMID 1924293, 1968061, 3511062, 8088791]; GCLC [PMID 1968061, 3511062]; GCLM [PMID 1968061, 3511062]; GGT1 [PMID 1296212, 1968061, 3003500, 3511062, 4762917, 4797019 and 4 more]; GLO1 [PMID 1968061, 3511062, 7684374, 8449929]; GLUL [PMID 1968061, 3511062].
NME1 catalyses a step that precedes the step catalysed by GNE [PMID 4310599, 11278832]; GOT1 [PMID 1968061, 2225456, 3346220, 3511062, 6930651, 7113743 and 1 more]; GPT [PMID 1296212, 1968061, 3003500, 3511062, 4762917, 4797019 and 6 more]; GPT2 [PMID 1296212, 1968061, 3003500, 3511062, 4762917, 4797019 and 6 more]; GPX2 [PMID 1968061, 3511062, 15802613, 17015272, 17015273]; GPX4 [PMID 1968061, 3511062, 15802613, 17015272, 17015273]; GUCY1A1 [PMID 1352257, 7601467, 7761400, 7777544, 7954658, 8838319 and 9 more]; GUCY1A2 [PMID 1352257, 7601467, 7761400, 7777544, 7954658, 8838319 and 9 more]; GUCY1B1 [PMID 1352257, 7601467, 7761400, 7777544, 7954658, 8838319 and 9 more]; GUCY1B2 [PMID 1352257, 7601467, 7761400, 7777544, 7954658, 8838319 and 9 more]; GUCY2C [PMID 1352257, 7601467, 7761400, 7777544, 7954658, 8838319 and 9 more]; GUCY2D [PMID 1352257, 7601467, 7761400, 7777544, 7954658, 8838319 and 9 more]; GUCY2F [PMID 1352257, 7601467, 7761400, 7777544, 7954658, 8838319 and 9 more]; GUK1; HADHB [PMID 1735445, 1988962, 2355017, 6361812, 7892212, 8584017]; HIBCH [PMID 1968061, 3511062]; HMGCR [PMID 9923963, 11306702]; HPRT1 [PMID 6014, 20958, 4383524, 4391087, 7107625, 7107626 and 5 more]; IDH1 [PMID 319948, 894284, 1296212, 1735445, 1988962, 2355017 and 11 more]; IDH2 [PMID 319948, 894284, 1296212, 1735445, 1988962, 2355017 and 11 more]; ITPA [PMID 7050910, 8626464, 9924799, 10727395, 11278832, 12606760 and 3 more]; KIAA0319 [PMID 4276999, 11945275]; KYAT1 [PMID 1968061, 3511062, 8908429, 10559215, 10756023]; LAP3 [PMID 1968061, 3511062, 12675513]; LDHA [PMID 2440048, 8967971, 10585400, 11377399, 15240094].
NME1 catalyses a step that precedes the step catalysed by LDHAL6A [PMID 2440048, 8967971, 10585400, 11377399, 15240094]; LDHAL6B [PMID 2440048, 8967971, 10585400, 11377399, 15240094]; LDHB [PMID 2440048, 8967971, 10585400, 11377399, 15240094]; LDHD [PMID 8967971, 10585400, 11955284, 12127981]; LGSN [PMID 1968061, 3511062]; MARK1 [PMID 1735445, 1988962, 2355017, 6361812, 7892212]; MECR [PMID 1968061, 3511062, 9639574, 15845418, 16600197]; MYO5B [PMID 1735445, 1988962, 2355017, 6361812, 7892212, 8584017]; NADK; NANS [PMID 8967971, 10585400, 10749855]; NME1-NME2 [PMID 8967971, 10585400]; NME2 [PMID 3026468, 7050910, 8967971, 10585400]; NME3 [PMID 8967971, 10585400]; NME4 [PMID 8967971, 10585400]; NME5 [PMID 8967971, 10585400]; NME6 [PMID 8967971, 10585400]; NME7 [PMID 8967971, 10585400]; NPR1 [PMID 1352257, 7601467, 7761400, 7777544, 7954658, 8838319 and 9 more]; OTC [PMID 7061426, 7150652, 8717435, 16906315]; PCYT1A [PMID 7918629, 9924799]; PCYT1B [PMID 9924799]; PCYT2 [PMID 9083101, 9924799]; PECR [PMID 1968061, 3511062, 9639574, 15845418, 16600197]; PFKL [PMID 1735445, 1988962, 2355017, 6361812, 7892212]; PFKM [PMID 1735445, 1988962, 2355017, 6361812, 7892212].
NME1 catalyses a step that precedes the step catalysed by PFKP [PMID 1735445, 1988962, 2355017, 6361812, 7892212]; PKLR [PMID 3126495, 8967971, 9924799, 10585400]; PKM [PMID 1854723, 8967971, 9924799, 10585400]; PLPBP [PMID 1296212, 3003500, 4762917, 4797019, 4822504, 5059882 and 1 more]; PPCDC [PMID 438652, 1735445, 1988962, 2355017, 6173037, 6361812 and 4 more]; PSAT1 [PMID 1968061, 3511062, 12633500]; QPRT [PMID 422125, 1577759, 4288894, 4803836, 9689047]; RPL36A [PMID 11923312, 12906824, 15893380]; RRM1 [PMID 9924799, 14729598, 16376858]; RRM2 [PMID 9924799, 14729598, 16376858]; RRM2B [PMID 6997299, 7050910, 8483833, 9924799]; SGPL1 [PMID 1459, 8132483, 14598172, 18406340]; SI [PMID 11945275]; SLC16A3 [PMID 7835905, 8476015, 8967971, 9425115, 9508842, 9649795 and 6 more]; SLC16A7 [PMID 7835905, 8476015, 8967971, 9425115, 9508842, 9649795 and 7 more]; SLC17A6 [PMID 1968061, 3511062, 11432869, 12811560, 15383652]; SLC17A7 [PMID 1968061, 3511062, 11432869, 12811560, 15383652]; SLC17A8 [PMID 1968061, 3511062, 11432869, 12811560, 15383652]; SLC1A4 [PMID 1296212, 3003500, 4762917, 4797019, 4822504, 5059882 and 2 more]; SLC1A5 [PMID 1296212, 3003500, 4762917, 4797019, 4822504, 5059882 and 2 more]; SLC25A12 [PMID 1968061, 3511062, 14598172]; SLC25A13 [PMID 1968061, 3511062, 14598172]; SLC25A18 [PMID 1968061, 3511062, 14598172]; SLC25A19 [PMID 8967971, 10585400, 11226231]; SLC25A22 [PMID 1968061, 3511062, 14598172].
NME1 catalyses a step that precedes the step catalysed by SLC25A4 [PMID 14598172]; SLC27A2 [PMID 1735445, 1988962, 2355017, 6361812, 7061426, 7150652 and 5 more]; SLC27A5 [PMID 1735445, 1988962, 2355017, 6361812, 6639941, 7892212]; SLC36A1 [PMID 1296212, 3003500, 4762917, 4797019, 4822504, 5059882 and 3 more]; SLC38A3 [PMID 1296212, 3003500, 4762917, 4797019, 4822504, 5059882 and 3 more]; SLC38A5 [PMID 1296212, 3003500, 4762917, 4797019, 4822504, 5059882 and 3 more]; SLC3A1 [PMID 1296212, 3003500, 4762917, 4797019, 4822504, 5059882 and 5 more]; SLC3A2 [PMID 1296212, 1968061, 3003500, 3511062, 4762917, 4797019 and 6 more]; SLC7A10 [PMID 1296212, 3003500, 4762917, 4797019, 4822504, 5059882 and 4 more]; SLC7A11 [PMID 1968061, 3511062, 14770310]; SLC7A5 [PMID 1296212, 3003500, 4762917, 4797019, 4822504, 5059882 and 3 more]; SLC7A6 [PMID 1296212, 3003500, 4762917, 4797019, 4822504, 5059882 and 6 more]; SLC7A9 [PMID 1296212, 1968061, 3003500, 3511062, 4762917, 4797019 and 13 more]; TCIRG1 [PMID 10224039, 12628346]; TMEM54 [PMID 8967971, 10585400]; UAP1 [PMID 8025165, 9603950, 9924799]; UAP1L1 [PMID 9603950]; UCK1 [PMID 1527001, 7864626, 8509416, 10449533, 11108725, 17180682]; UCK2 [PMID 1527001, 7864626, 8509416, 10449533, 11108725, 17180682]; UEVLD [PMID 2440048, 8967971, 10585400, 11377399, 15240094]; UGP2 [PMID 8631325, 9119383, 9924799].
NME1 controls consumption of (R)-carnitine [PMID 1735445, 1988962, 2355017, 6361812, 7892212]; 2'-deoxyinosine-5'-diphosphate [PMID 7050910]; 2-trans,6-trans-farnesyl diphosphate(3-) [PMID 1527001, 7864626, 8509416, 11108725, 17180682]; ADP [PMID 15242782]; ATP(4-) [PMID 9924799, 15242782]; CDP(3-) [PMID 1851158, 7050910, 9488696, 9924799, 11277919, 12972261 and 1 more]; CTP(4-) [PMID 7050910]; GDP(3-) [PMID 9924799, 15242782]; GTP(4-) [PMID 15242782]; IDP(3-); ITP(3-); L-cysteinylglycine [PMID 1968061, 3511062]; L-glutamate(1-) [PMID 1968061, 3511062]; L-glutamine [PMID 1296212, 3003500, 4762917, 4797019, 4822504, 5059882 and 1 more]; UDP(3-) [PMID 1851158, 9488696, 9924799, 11277919, 12972261, 13211603]; UTP(4-); arachidonoyl-CoA(4-) [PMID 1735445, 1988962, 2355017, 6361812, 7892212]; coenzyme A(4-) [PMID 1735445, 1988962, 2355017, 6361812, 7892212]; dADP(3-) [PMID 1851158, 3026468, 7050910, 9488696, 9924799, 11277919 and 2 more]; dATP(4-) [PMID 3026468, 7050910]; dCDP(3-) [PMID 1851158, 7050910, 9488696, 9924799, 11277919, 12972261 and 1 more]; dCTP [PMID 7050910]; dGDP(3-) [PMID 1851158, 7050910, 9488696, 9924799, 11277919, 12972261 and 1 more]; dGTP [PMID 7050910]; dITP(4-) [PMID 7050910].
NME1 controls consumption of dTDP(3-) [PMID 1851158, 3026468, 7050910, 8967971, 9488696, 9924799 and 4 more]; dTTP(4-) [PMID 3026468, 7050910, 8967971, 10585400]; dUDP(3-) [PMID 1851158, 7050910, 9488696, 9924799, 11277919, 12972261 and 1 more]; dUTP [PMID 7050910]; glutathionate(1-) [PMID 1968061, 3511062]; phosphoenolpyruvate [PMID 8967971, 10585400]; presqualene diphosphate(3-) [PMID 1527001, 7864626, 8509416, 11108725, 17180682]; pyruvate [PMID 1296212, 3003500, 4762917, 4797019, 4822504, 5059882 and 3 more].
NME1 controls production of (R)-carnitine [PMID 1735445, 1988962, 2355017, 6361812, 7892212]; 2'-deoxyinosine-5'-diphosphate [PMID 7050910]; 2-oxoglutaramate [PMID 1296212, 3003500, 4762917, 4797019, 4822504, 5059882 and 1 more]; 2-trans,6-trans-farnesyl diphosphate(3-) [PMID 1527001, 7864626, 8509416, 11108725, 17180682]; ADP [PMID 15242782]; ATP(4-) [PMID 15242782]; CDP(3-) [PMID 7050910]; CTP(4-) [PMID 1851158, 7050910, 9488696, 9924799, 11277919, 12972261 and 1 more]; GDP(3-) [PMID 15242782]; GTP(4-) [PMID 9924799, 15242782]; IDP(3-); ITP(3-); L-alanine [PMID 1296212, 3003500, 4762917, 4797019, 4822504, 5059882 and 1 more]; L-cysteinylglycine [PMID 1968061, 3511062]; L-glutamate(1-) [PMID 1968061, 3511062]; UDP(3-); UTP(4-) [PMID 1851158, 9488696, 9924799, 11277919, 12972261, 13211603]; arachidonoyl-CoA(4-) [PMID 1735445, 1988962, 2355017, 6361812, 7892212]; coenzyme A(4-) [PMID 1735445, 1988962, 2355017, 6361812, 7892212]; dADP(3-) [PMID 3026468, 7050910]; dATP(4-) [PMID 1851158, 3026468, 7050910, 9488696, 9924799, 11277919 and 2 more]; dCDP(3-) [PMID 7050910]; dCTP [PMID 7050910]; dGDP(3-) [PMID 7050910]; dGTP [PMID 7050910].
NME1 controls production of dITP(4-) [PMID 7050910]; dTDP(3-) [PMID 3026468, 7050910, 8967971, 10585400]; dTTP(4-) [PMID 1851158, 3026468, 7050910, 8967971, 9488696, 9924799 and 4 more]; dUDP(3-) [PMID 7050910]; dUTP [PMID 7050910]; glutathionate(1-) [PMID 1968061, 3511062]; phosphoenolpyruvate [PMID 8967971, 10585400]; presqualene diphosphate(3-) [PMID 1527001, 7864626, 8509416, 11108725, 17180682]; pyruvate [PMID 8967971, 10585400].
NME1 is in a complex with NME2.